Regulation of Integrated Stress Response Signaling Pathway on Viral Infection and Viral Antagonism
The Regulation of Integrated Stress Response Signaling Pathway on Viral Infection and Viral Antagonism. Yongshu Wu, et al. Front Microbiol. 2021;12:814635. PMC8874136, F2

Diagram of the activation of autophagy and apoptosis via the ISR signaling pathway during viral infection. Autophagy: Autophagy is activated through the PKR-eIF2α pathway upon infection with transmissible gastroenteritis virus (TGEV) and HSV-1 infection; CV, HCV, PFV, BTV, CVB3, encephalomyocarditis virus (EMCV) and DEV infection, respectively, induces autophagy through the PERK-eIF2α pathway. FMDV-VP2 induces autophagy through interaction with HSPB1 and activation of the eIF2α-ATF4 pathway. In turn, HSV-Us11, HCV-NS5A, and HCV-E2 protein block autophagy (red color). Apoptosis: Apoptosis is induced via the PERK and PKR-eIF2α pathway under infection with IBV, PCV2, BVDV, JEV, and WNV, respectively. Oppositely, the JEV-NS2A protein inhibits apoptosis (yellow color). In addition, autophagy and apoptosis simultaneously are induced through the PERK-eIF2α pathway during DENV and NDV infection, respectively (pink color).
